Pathway: 1-deoxy-D-xylulose 5-phosphate biosynthesis
Organism: Prochlorococcus marinus (strain MIT 9215)

Class: Metabolic intermediate biosynthesis

Sub-pathway: 1-deoxy-D-xylulose 5-phosphate from D-glyceraldehyde 3-phosphate and pyruvate
Step 1 of 1: 1-deoxy-D-xylulose-5-phosphate synthase, gene dxs (P9215_09851), UniProt A8G4R9, EC 2.2.1.7
  D-glyceraldehyde 3-phosphate + pyruvate + H(+) = 1-deoxy-D-xylulose 5-phosphate + CO2 [RHEA:12605]
  Cofactors: Mg(2+), thiamine diphosphate
  Function: Catalyzes the acyloin condensation reaction between C atoms 2 and 3 of pyruvate and glyceraldehyde 3-phosphate to yield 1-deoxy-D-xylulose-5-phosphate (DXP).
  Evidence for the pathway: by sequence model
